YNCP0016W (SGD:S000006752)
GO-CAM causal activity model. Organism: Saccharomyces cerevisiae S288C.

Annotated activities:
- YNCP0016W acts in regulation of translation in response to stress [PMID 27609601]
- YNCP0016W acts in translational elongation [PMID 9023104]
- YNCP0016W has ribosome binding [PMID 27609601]
- YNCP0016W has translation repressor activity [PMID 27609601]
- YNCP0016W has triplet codon-amino acid adaptor activity [PMID 9023104]
Other statements:
- YNCP0016W (located in cytosol) [PMID 9023104]